NHX1 (SGD:S000002864)
Organism: Saccharomyces cerevisiae S288C
Type: Gene Ontology causal activity model

Annotated activities:
- NHX1 acts in potassium ion transmembrane transport [mutant phenotype: PMID 15635088]
- NHX1 acts in vacuolar acidification [mutant phenotype: PMID 10589731]
- NHX1 acts in sodium ion transmembrane transport [mutant phenotype: PMID 10998367]
- NHX1 acts in intracellular monoatomic cation homeostasis [mutant phenotype: PMID 10589731]
- NHX1 has potassium:proton antiporter activity [mutant phenotype: PMID 15635088]
- NHX1 has sodium:proton antiporter activity [mutant phenotype: PMID 15635088]
Other statements:
- NHX1 (located in early endosome) [direct assay: PMID 22210050]
- NHX1 (located in endoplasmic reticulum) [high throughput direct assay: PMID 26928762]
- NHX1 (located in fungal-type vacuole membrane) [direct assay: PMID 20826459]
- NHX1 (located in late endosome) [direct assay: PMID 20709757]
- NHX1 (located in trans-Golgi network) [direct assay: PMID 22210050]